1-deoxy-D-xylulose 5-phosphate biosynthesis in Parafrankia sp. (strain EAN1pec)

Class: Metabolic intermediate biosynthesis

Sub-pathway: 1-deoxy-D-xylulose 5-phosphate from D-glyceraldehyde 3-phosphate and pyruvate
Step 1 of 1: 1-deoxy-D-xylulose-5-phosphate synthase, gene dxs (Franean1_5184), UniProt A8L0K9, EC 2.2.1.7
  D-glyceraldehyde 3-phosphate + pyruvate + H(+) = 1-deoxy-D-xylulose 5-phosphate + CO2 [RHEA:12605]
  Cofactors: Mg(2+), thiamine diphosphate
  Evidence for the pathway: by sequence model
